TOG1 regulon
Saccharomyces cerevisiae S288c, YEASTRACT+

Systematic name: YER184C
Product: Tog1p
Targets: 218 genes: 13 with DNA binding evidence, 212 with expression evidence, 7 with both
Sign: positive means that the factor raises the gene's expression

Chip-on-chip (direct evidence; Harbison 2004, PMID 15343339). Strain S288c. Condition: YPD medium; mid-log phase. Genes bound (6):
DPL1, CKA1, INA22, MND2, MRX7, MER1

ChIP (direct evidence; Thepnok 2014, PMID 24998441). Strain S288C. Condition: YP medium supplemented with 0.125% oleic acid. Genes bound (7):
ICL1, POT1, FOX2, PCK1, IDP2, FBP1, MLS1

RT-PCR - wt vs TF mutant (indirect evidence; Thepnok 2014, PMID 24998441). Strain S288C. Condition: YP medium supplemented with 0.125% oleic acid. Genes positively regulated (8):
ICL1, POX1, POT1, FOX2, PCK1, IDP2, FBP1, MLS1

Microarray analysis - WT vs TF Deletion (indirect evidence; Reimand 2010, PMID 20385592). Strain BY4741; S288C; R1158. Condition: Standard YPD conditions Dataset ewxtracted from The Longhorn Array Database (LAD). Transcription factor gene deletion. Genes positively regulated (98):
OPY1, CKS1, TYR1, MSI1, BUD23, YCR049C, ARE1, YCR050C, TRX3, YCR099C, TRM8, YDL124W, NAT1, NOP1, SNQ2, GIS1, KIN1, UME6, GIC2, SVF1, DXO1, SMB1, TPA1, YCK3, OXA1,
YFL068W, SAD1, CDC14, TAF6, NSA1, AFT1, YGL039W, VSB1, ZPR1, STE20, DDE1, YCK1, CRP1, YHR219W, TIM44, RPA34, ASF1, MRX12, TAH11, KCH1, BAT2, OAC1, MLO50, ICT1, ERG27,
DIP2, TOS4, MMR1, HCR1, MCM5, GAS2, CSR1, UTP21, YLR444C, SST2, YOX1, CDC5, UTP15, CLN1, DML1, TAF7, DSK2, FCP1, YRF1-6, FOL1, IPI3, DMA2, CYB5, YDJ1, DBP6,
HRP1, WSC3, MDM20, BUB3, EXO1, HIR2, WHI2, UFE1, WTM2, YTM1, FRT1, VTS1, PRT1, MRS6, NDD1, YRF1-7, YPL245W, PEX25, SEN54, SWI1, NCL1, HMT1, YBR219C

Microarray analysis - WT vs TF Deletion (indirect evidence; Reimand 2010, PMID 20385592). Strain BY4741; S288C; R1158. Condition: Standard YPD conditions Dataset ewxtracted from The Longhorn Array Database (LAD). Transcription factor gene deletion. Genes negatively regulated (106):
ATG42, SSE2, YPC1, SDS24, YBR287W, YCL042W, GLK1, HSP30, GYP7, YET3, YDL023C, GPD1, PST1, TPS2, PMP3, PHM6, ATP5, HXT7, GLC3, KRE29, RGI1, YER079W, SPI1, YER158C, GSY1,
IGD1, PRM8, STF2, YGR064W, CLD1, TPO2, YGR139W, GPC1, SOL4, RIE1, PXP3, AIM17, QCR10, GRE3, SPL2, AIM19, NRE1, ROQ1, IRC9, YJL017W, COS9, SFK1, GPX1, KTR2, HSP104,
EMP46, YLR140W, GID11, TFS1, SYM1, YLR257W, GSY2, YLR297W, TMA10, ATG33, STP3, COX8, MSC1, NDI1, TSL1, MSS1, RCH1, YMR084W, YMR103C, YPK2, PGM2, GAT2, YMR181C, GAD1, GOR1,
PPN2, NNR1, CHS1, YGP1, POR1, CIT1, ARE2, YNR066C, IZH4, RRT8, LDS2, CMK2, OST2, MCP1, HRK1, TPO4, YPL247C, VMA11, YDC1, CIP1, LSP1, MSF1, MTW1, UIP3, KTD1,
UGA2, YRO2, ECM8, NET1, UBX6, LOH1
